# Dentin matrix protein 4 (gene FAM20C, UniProt Q8IXL6, HMDBP07650, locus 7p22.3); also called DMP-4, Protein FAM20C

Organism: Homo sapiens
EC: 2.7.11.1
Location: Secreted
Specific function: Calcium-binding protein which may play a role in dentin mineralization

## Associated metabolites
Calcium

## References
PMID 19159218, PMID 15489334, PMID 17974005, PMID 12690205, PMID 15676076, PMID 17924334